LSM4: pathway-derived functional interactions
Reactome functional interaction network. Organism: Homo sapiens.

LSM4 acts on [catalysis, shared input] ACIN1, BUD13, MFAP1, PNN, PQBP1, PRPF38A, RBMX2, RNPS1, SAP18, SNIP1, UBL5, WBP11, WBP4, ZMAT2.
LSM4 is acted on by [catalysis] DCP1A, DCP1B, DCP2, DDX6, EDC3, EDC4, XRN1.
LSM4 is functionally linked, without direction, to [same complex, shared input] ALYREF, CDC40, CHERP, DDX39B, DDX42, DDX46, DDX5, DHX15, DHX9, FUS, GTF2F1, GTF2F2, HNRNPA1, HNRNPA2B1, HNRNPA3, HNRNPC, HNRNPD, HNRNPF, HNRNPH1, HNRNPH2, HNRNPK, HNRNPL, HNRNPM, HNRNPR, HNRNPU, IK, MTREX, NCBP1, NCBP2, PCBP1, PCBP2, PHF5A, POLR2A, POLR2B, POLR2C, POLR2D, POLR2E, POLR2F, POLR2G, POLR2H, POLR2I, POLR2J, POLR2K, POLR2L, PRP4K, PRPF40A, PTBP1, PUF60, RBM10, RBM17, RBM25, RBM39, RBM5, RBMX, SF3A1, SF3A2, SF3A3, SF3B1, SF3B2, SF3B3, SF3B4, SF3B5, SF3B6, SMNDC1, SMU1, SNRNP70, SNRPA, SNRPA1, SNRPB, SNRPB2, SNRPC, SNRPD1, SNRPD2, SNRPD3, SNRPE, SNRPF, SNRPG, SNRPN, SRRM1, SRRM2, SRRT, SRSF1, SRSF10, SRSF11, SRSF12, SRSF2, SRSF3, SRSF4, SRSF5, SRSF6, SRSF7, SRSF8, SRSF9, TCERG1, TRA2B, U2AF1, U2AF1L4, U2AF2, U2SURP, YBX1.
LSM4 is functionally linked, without direction, to [same complex] DDX23, EFTUD2, LSM1, LSM2, LSM3, LSM5, LSM6, LSM7, LSM8, PATL1, PPIH, PRPF3, PRPF31, PRPF4, PRPF6, PRPF8, RBM42, SART1, SNRNP200, SNRNP27, SNRNP40, SNU13, TXNL4A, USP39.
LSM4 is functionally linked, without direction, to [shared input] CCAR1, DNAJC8, HTATSF1, PPP1R8, SUGP1.